SOE1 (SGD:S000006553)
GO-CAM causal activity model. Organism: Saccharomyces cerevisiae S288C.

Annotated activities:
- SOE1 acts in translational elongation [PMID 9023104]
- SOE1 has triplet codon-amino acid adaptor activity [PMID 9023104]
Other statements:
- SOE1 (located in cytosol) [PMID 9023104]